EC 3.5.1.8: formylaspartate deformylase (BRENDA)
Reaction: N-formyl-L-aspartate + H2O = formate + L-aspartate
Class: Hydrolases > Acting on carbon-nitrogen bonds, other than peptide bonds > In linear amides
Synonyms: formylase I, formylase II, formylaspartic formylase
BRENDA pathways: histidine metabolism
KEGG pathways: Glyoxylate and dicarboxylate metabolism; Histidine metabolism
MetaCyc pathways: L-histidine degradation II

Protein:
- strain ATCC 11299B, formylase I + II; Pseudomonas sp. [Ohmura 1957]

Substrates and products:
- acetyl-L-glutamic acid + H2O -> acetate + L-glutamate (only formylase II); Pseudomonas sp. [Ohmura 1957]
- chloroacetyl L-aspartic acid + H2O -> chloroacetate + L-aspartate (addition of Co2+ required); Pseudomonas sp. [Ohmura 1957]
- formylglutamic acid + H2O -> formate + glutamate (only formylase II); Pseudomonas sp. [Ohmura 1957]
- N-formyl-L-aspartate + H2O -> formate + L-aspartate; Pseudomonas sp. [Ohmura 1957]

Metals and ions:
- Co2+; Pseudomonas sp. [Ohmura 1957]
- Fe2+; Pseudomonas sp. [Ohmura 1957]
- Mn2+ (only formylase II); Pseudomonas sp. [Ohmura 1957]

KM:
- 1.25 mM for N-formyl-L-aspartate (formylase I); Pseudomonas sp. [Ohmura 1957]
- 1.32 mM for N-formyl-L-aspartate (formylase I); Pseudomonas sp. [Ohmura 1957]

Specific activity:
- 21000 µmol/min/mg (formylase II); Pseudomonas sp. [Ohmura 1957]
- 5940 µmol/min/mg (formylase I); Pseudomonas sp. [Ohmura 1957]

pH optimum:
- 7 (formylase I); Pseudomonas sp. [Ohmura 1957]
- 8 (formylase II); Pseudomonas sp. [Ohmura 1957]

References:
[Ohmura 1957] Ohmura, E.; Hayaishi, O. Enzymatic conversion of formylaspartic acid to aspartic acid (1957), J. Biol. Chem., 227, 181-190.